A pathway in Gallus gallus.

Interactions:
- AGT leads to Angiotensin I (catalysed by REN)
- Angiotensin I is converted to Angiotensin II (catalysed by ACE)
- Angiotensin II binds AGTR1
- KNG1 leads to Bradykinin
- Bradykinin binds BDKRB2 (catalysed by ACE)
- BDKRB2 leads to NOS3
- ACE Inhibitor inhibits ACE
- AGTR2 leads to Aldosterone (dashed line)

Genes and proteins (8): AGT, ACE, KNG1, AGTR1, NOS3, AGTR2, REN, BDKRB2

Metabolites: Angiotensin I (PubChem-compound 3081372), ACE Inhibitor, Aldosterone (KEGG Compound C01780), Bradykinin (HMDB0004246), Angiotensin II (HMDB0001035)

Pathway name: ACE inhibitor pathway
Gallus gallus pathway, WikiPathways WP801
This pathway was inferred from Homo sapiens pathway WP554(r30178)] with a 77% conversion rate.
Classified as: ACE inhibitor drug pathway

The renin-angiotensin-aldosterone system (RAAS) is central to the control of blood pressure and the target of several types of anti-hypertensive drugs. This pathway depicts a simplified representation of the pharmacodynamics (PD) of RAAS-acting drugs including candidate genes for the pharmacogenomics (PGx) of ACE inhibitors, angiotensin receptor blockers (ARBs), renin inhibitor aliskiren and aldosterone receptor antagonists.
Source: PharmGKB (http://www.pharmgkb.org/do/serve?objId=PA2023&objCls=Pathway)

Diagram labels: Cell Membrane
References:
- Hamming I et al. (2007) The emerging role of ACE2 in physiology and disease. J Pathol. PMID 17464936